Relations of Homo sapiens OR52M1 in Comparative Toxicogenomics Database, through Pathway Commons
This database curates links between chemicals and genes. Its gene-to-gene pairs are inferred by rule, often only because both genes are linked to the same chemical, so the cited papers may not show a direct effect.

OR52M1 is affected by CGP 52608 [PMID 28238834]; aflatoxin B1 [PMID 27153756]; arsenite(3-) [PMID 23974009]; benzo[a]pyrene [PMID 27901495]; bisphenol A [PMID 31601247].
OR52M1 is in a complex with RORA.